Dieldrin
Anopheles gambiae, Comparative Toxicogenomics Database, MeSH D004026

Interactions in context:
- RDL gene mutant form results in decreased susceptibility to Dieldrin (PMID 17044880)
